Equation: H2 + NADP(+) = NADPH + H(+)
Left side:
- H2 [dihydrogen]: CHEBI:18276; formula H2, charge 0; SMILES [H][H]
- NADP(+) [NADP(3−)]: CHEBI:58349; formula C21H25N7O17P3, charge -3; SMILES NC(=O)c1ccc[n+]([C@@H]2O[C@H](COP(=O)([O-])OP(=O)([O-])OC[C@H]3O[C@@H](n4cnc5c(N)ncnc54)[C@H](OP(=O)([O-])[O-])[C@@H]3O)[C@@H](O)[C@H]2O)c1
Right side:
- NADPH [NADPH(4−)]: CHEBI:57783; formula C21H26N7O17P3, charge -4; SMILES NC(=O)C1=CN([C@@H]2O[C@H](COP(=O)([O-])OP(=O)([O-])OC[C@H]3O[C@@H](n4cnc5c(N)ncnc54)[C@H](OP(=O)([O-])[O-])[C@@H]3O)[C@@H](O)[C@H]2O)C=CC1
- H(+) [hydron]: CHEBI:15378; formula H, charge 1; SMILES [H+]
Reaction SMILES (left to right): [H][H].NC(=O)C1=CC=C[N+]([C@@H]2O[C@H](COP(=O)([O-])OP(=O)([O-])OC[C@H]3O[C@@H](N4C=NC5=C4N=CN=C5N)[C@H](OP(=O)([O-])[O-])[C@@H]3O)[C@@H](O)[C@H]2O)=C1>>NC(=O)C1=CN([C@@H]2O[C@H](COP(=O)([O-])OP(=O)([O-])OC[C@H]3O[C@@H](N4C=NC5=C4N=CN=C5N)[C@H](OP(=O)([O-])[O-])[C@@H]3O)[C@@H](O)[C@H]2O)C=CC1.[H+]
Status: approved, chemically balanced.

Enzymes curated in Swiss-Prot (8 proteins, 2 organisms):
- Pyrococcus furiosus (strain ATCC 43587 / DSM 3638 / JCM 8422 / Vc1): shyA (E7FHC4; experimental; PMID:10714990, PMID:11265463); shyD (E7FHF8; experimental; PMID:10714990, PMID:11265463); hydD (E7FHU4; experimental; PMID:11054105, PMID:11265463); hydA (E7FI44; experimental; PMID:11054105, PMID:11265463)
- Solidesulfovibrio fructosivorans (Desulfovibrio fructosivorans): hndA (Q46505; experimental; PMID:9703971); hndB (Q46506; experimental; PMID:9703971); hndC (Q46507; experimental; PMID:9703971); hndD (Q46508; experimental; PMID:9703971)

Literature: PMID:11054105, PMID:8389482, PMID:2538471, PMID:9703971, PMID:18156274, PMID:10714990, PMID:11265463

Enzyme classification: EC 1.12.1.3, hydrogen dehydrogenase (NADP(+)); EC 1.12.1.5, hydrogen dehydrogenase [NAD(P)(+)]
Gene Ontology function: GO:0050583 hydrogen dehydrogenase (NADP+) activity
Cross-references: MetaCyc 1.12.1.3-RXN; KEGG R07181; MetaCyc RXN-13947
Comment: Published in: "Hydrogen production from pyruvate by enzymes purified by the hyperthermophilic archaeon Pyrococcus furiosus: A key role for NADPH." Ma K., Zhou Z.H., Adams M.W. FEMS Microbiol. Lett. 122:245-250(1994).
Rhea entry RHEA:18637.
